Caption: Non-condensate compartmentalization in plants and insects. (A) Colocalization of glycolysis enzymes in D. melanogaster flight muscle fibers. M-lines and Z-lines associate with glycolysis enzymes (indicated with blue). Glycolysis enzymes associated with Z-lines are shown on the right. In the presence of GPDH, multiple sequential glycolysis enzymes associate with the Z-line, allowing them to convert fructose-1,6-bisphosphate to ATP and pyruvate. Deletion of muscle GPDH disrupts localization of the other glycolysis enzymes, resulting in flight defects. (B) Substrate channeling on the mitochondrial membrane in plants. In Arabidopsis thaliana, glycolysis enzymes (yellow, blue and purple shapes) are diffusely localized in the cytosol. Inhibition of respiration triggers the accumulation of each glycolysis enzyme on mitochondrial membranes. These complexes promote substrate channeling through the glycolytic pathway, efficiently converting glucose into usable ATP.
Paper: Compartmentalization and metabolic regulation of glycolysis. Gregory G. Fuller, et al. J Cell Sci. 2021 Oct 15;134(20):jcs258469. PMC8572002, F6
Pathway figure: Compartmentalization and metabolic regulation of glycolysis
